Text mining of the figure suggests these Homo sapiens genes: AGO1, ARL14, ARF6, COL1A1, COL1A2, COIL

Caption: A model illustrating how ARFs, miRNAs, and GH3s proteins regulate adventitious rooting by controlling IAA and JA homeostasis during AR formation in Arabidopsis seedlings. Auxin controls adventitious root initiation by activating ARF6 and ARF8, leading to the downregulation of inhibitory COI1 signaling (, ). ARF6, ARF8, and ARF17 and their regulatory miRNAs interact in a complex network and act upstream of GH3.3, GH3.5, and GH3.6. ARF6 and ARF8 are positive regulators of these three GH3 genes, whereas ARF17 is a negative regulator. The three GH3 proteins control free IAA levels and JA homeostasis. The JA level determines the JA-Ile level. JA-Ile negatively regulates adventitious rooting by activating the COI1 signaling pathway. AGO1 upregulates GH3 genes by downregulating ARF17, thereby regulating adventitious rooting through this pathway, as well. Another feedback circuit consist of DAO1, IAA, and COI1-dependent JA signaling. COI1-dependent JA signaling actives the expression of DAO1, which in turn regulates IAA homeostasis by irreversible degradation (). and proposed a model of the involvement of SAUR15 in auxin signaling-mediated AR formation in Arabidopsis seedlings. ARFs directly bind to the promoter of SAUR15 to activate its expression. SAUR15 promote AR formation via two pathways. SAUR15 inhibit PP2C.D activity, leading to the release of membrane H+-ATPase activity, which then causes apoplastic acidification and cell expansion, thereby facilitating AR emergence. SAUR15 also activates auxin biosynthesis to promote AR formation. Red arrows represent positive regulation, and blue bars represent negative regulation.
Paper: Molecular Bases for the Regulation of Adventitious Root Generation in Plants. Shi-Weng Li. Front Plant Sci. 2021;12:614072. PMC7876083, F1
Pathway figure: Model illustrating how ARFs, miRNAs, and GH3s proteins regulate adventitious rooting by controlling IAA and JA homeostasis during AR formation in Arabidopsis seedlings
